1-naphthol
Oryctolagus cuniculus, Comparative Toxicogenomics Database, MeSH C029350

Interactions in context:
- UGT1-6 protein results in increased glucuronidation of 1-naphthol (PMID 8068691)
- UGT1A7 protein results in increased glucuronidation of 1-naphthol (PMID 9264550)
